WNT1: innate immunity interactions
Curated in InnateDB. Organism: Homo sapiens.

PAX3 interacts with WNT1 (physical association). chromatin immunoprecipitation assay, macrophage, peripheral blood mononuclear cell, PMID 25721714
WNT1 interacts with CD36 (physical association). anti bait coimmunoprecipitation, macrophage, peripheral blood mononuclear cell, PMID 25721714